Plscr4, phospholipid scramblase 4 (Mus musculus)

Lipid-related gene in the LIPID MAPS Proteome Database (LMP003516). Gene ID 235527. UniProt P58196.

Synonyms: AV245873
Alternate names: phospholipid scramblase 4; PL scramblase 4; ca(2+)-dependent phospholipid scramblase 4
Map Location: 9 E3.3 9
Cofactor: Name=Ca(2+); Xref=ChEBI:CHEBI:29108; Evidence={ECO:0000250}; Name=Mg(2+); Xref=ChEBI:CHEBI:18420; Evidence={ECO:0000250};
Function: May mediate accelerated ATP-independent bidirectional transbilayer migration of phospholipids upon binding calcium ions that results in a loss of phospholipid asymmetry in the plasma membrane. May play a central role in the initiation of fibrin clot formation, in the activation of mast cells and in the recognition of apoptotic and injured cells by the reticuloendothelial system.
Similarity: Belongs to the phospholipid scramblase family. {ECO:0000305}.
Subcellular Location: Membrane {ECO:0000250}; Single-pass type II membrane protein {ECO:0000250}.
Subunit: Interacts with PDCD6. {ECO:0000250}.
GO process: cellular response to lipopolysaccharide (IEP)
GO component: extracellular vesicular exosome (IEA); integral component of membrane (IEA); plasma membrane (IEA)
Domains: Scramblase